Caption: Schematic representation of the pathway leading to the synthesis of quinolizidine alkaloid compounds. Enzymes involved in the pathway are indicated in bold: lysine decarboxylase (LDC), copper amine oxidase (CuAO), (+)-epilupinine O-coumaroyltransferase (ECT), (+)-epilupinine feruloyltransferase (EFT), (−)-lupinine O-coumaroyltransferase (LCT), (−)-lupinine feruloyltransferase (LFT), (−)-13α-hydroxymultiflorine transferase (HMT), and (+)-13α-hydroxylupanine O-tigloyltransferas (HLT).
Paper: The Effects of Domestication on Secondary Metabolite Composition in Legumes. Yee-Shan Ku, et al. Front Genet. 2020;11:581357. PMC7530298, F2
Pathway figure: Pathway leading to the synthesis of quinolizidine alkaloid compounds
